Type: protein
Organism: Homo sapiens

Targets:
[this protein] up-regulates the activity of LAMTOR3 by binding. PMID 28092672
[this protein] down-regulates the activity of RHOA as a GTPase-activating protein. PMID 32203420

Regulator: ARHGAP8
Identifier: P85298
Protein name: Rho GTPase-activating protein 8